# Dystrophin-glycoprotein complex (DGC)

Organism: Mus musculus
Source: CORUM
Cell line: heart
Purification: anti tag coimmunoprecipitation
Reference: PMID 28581498

Subunits (4):
- Dag1 (dystroglycan 1): Dystroglycan
- Lats2 (large tumor suppressor 2): Serine/threonine-protein kinase LATS2
- Sgcd (sarcoglycan, delta (dystrophin-associated glycoprotein)): Delta-sarcoglycan
- Yap1 (yes-associated protein 1): Transcriptional coactivator YAP1

Synonyms: Dag1-Lats2-Sgcd-Yap1 complex
Functions: plasma membrane; regulation of hippo signaling
Disease: DGC deficiency in humans results in muscular dystrophy, including the lethal Duchenne muscular dystrophy.
